Coenzyme A biosynthesis in Streptococcus pyogenes serotype M12 (strain MGAS2096)

Class: Cofactor biosynthesis

Sub-pathway: CoA from (R)-pantothenate
Step 1 of 5: Pantothenate kinase, gene coaA (MGAS2096_Spy1004), UniProt Q1JBK2, EC 2.7.1.33
  (R)-pantothenate + ATP = (R)-4'-phosphopantothenate + ADP + H(+) [RHEA:16373]
  Location: Cytoplasm
  Evidence for the pathway: by sequence model
Step 4 of 5: Phosphopantetheine adenylyltransferase, gene coaD (MGAS2096_Spy1286), UniProt Q1JAS0, EC 2.7.7.3
  (R)-4'-phosphopantetheine + ATP + H(+) = 3'-dephospho-CoA + diphosphate [RHEA:19801]
  Cofactors: Mg(2+)
  Location: Cytoplasm
  Function: Reversibly transfers an adenylyl group from ATP to 4'-phosphopantetheine, yielding dephospho-CoA (dPCoA) and pyrophosphate.
  Evidence for the pathway: by sequence model
